Organism: Homo sapiens
Source: DisGeNet, disease

Members (2):
KCNA2, SCN8A

Category: Other generalized epilepsy and epileptic syndromes